hsa-miR-3144-5p
Mus musculus, miRTarBase

Content: experimentally tested microRNA to target interactions; genes are those of the organism named

Weak evidence from HITS-CLIP聽, PMID 24038734 (1):
Tbc1d13
